Mtx1 (MGI:MGI:103025)
Organism: Mus musculus
Type: Gene Ontology causal activity model

Other statements:
- Mtx1 (located in mitochondrial inner membrane) [high throughput direct assay: PMID 12865426]
- Mtx1 (located in mitochondrion (part of brain)) [high throughput direct assay: PMID 14651853]
- Mtx1 (located in mitochondrion (part of liver)) [high throughput direct assay: PMID 14651853]
- Mtx1 (located in mitochondrion (part of metanephros)) [high throughput direct assay: PMID 14651853]
- Mtx1 (located in mitochondrion) [high throughput direct assay: PMID 18614015]